SynGO synapse annotation of Rpl10a
GO-CAM causal activity model. Organism: Mus musculus.
Rationale: 11/5/2018 Pim rule: NAS_CPLX_1 rationale: Polyribosomes are present in dendritic spines (PMID:12165474, electron microscopy). RL10A is a generally accepted constituent of the ribosome. No functions of RL10A are known independent from the ribosomal complex. Inference to term 'ribosome (GO:0005840)' part_of 'postsynapse (GO:0098794)' is trivial. C_ref CC: PMID:12165474 (dendritic spine head) P_inf CC: SynGO ID #632 P_inf CC additional: - Collins et al.(2006), PMID:16635246, consensus, prep:psd - Distler et al.(2014), PMID:25211037, Table S1, prep:synapse Complex membership: RL10A protein is a fixed member of the 60S ribosomal subunit complex. - Shown in crystal structure (PMID:28138070, see Fig.1, name: L1-stalk) - GO annotations to 'structural constituent of ribosome' (ISO and IEA). Experimental description: Briefly adult mouse brains (2-16 months, 20 animals, 10 g wet weight) were homogenized ... p. 915

Annotated activities:
1. activity of Rpl10a [author statement without traceable support: PMID 16452087]
   occurs in: ribosome (part of postsynapse) [PMID 16452087]

Gene products: Rpl10a